Organism: Homo sapiens

Regulation collected from pathway and interaction resources:
MET (Hepatocyte growth factor receptor) activates (majority of sources) or inhibits [this gene product] [HPRD, Lit-BM-17, PhosphoPoint, SIGNOR, SignaLink3; PMID 11571281, 23331499]
Signalling regulators without a cited paper, each inhibits [this gene product]: IL32, PLCG1, PRKCA, PRKCB, PRKCE, PRKCZ [Wang]
FOXP3 (Forkhead box protein P3) regulates transcription of [this gene product] [HTRIdb; PMID 20554955]
Binding partners, no direction known: CUL7 [HINT, InnateDB; PMID 12904573, 33961781]; FKBP1A [HINT, HPRD, Lit-BM-17; PMID 11164950, 31490997, 8955134]; FKBP4 [HINT, HPRD, HuRI, IntAct, Lit-BM-17; PMID 10051602, 11164950, 31490997, 33961781, 8955134, 32296183, 12604780, 25036637]; ITPR1 [Cui2007, Wang]; NSFL1C [HPRD, SPIKE; PMID 16169070]; RBX1 [HINT, HuRI, IntAct, Lit-BM-17; PMID 22405651, 22748924, 33961781, 32296183]; RYR1 [Cui2007, Wang]

Intercellular roles and location: intracellular
SignaLink pathways: Receptor tyrosine kinase

Target: GLMN
Identifier: Q92990
Protein name: Glomulin